Data on one enzyme class from the literature (BRENDA) (part 3 of 15)
Reaction: 2 L-arginine + 2 NADPH + 2 H+ + 2 O2 = 2 Nomega-hydroxy-L-arginine + 2 NADP+ + 2 H2O

Natural substrates and products (continued):
- 2 L-arginine + 3 NADPH + 3 H+ + 4 O2 -> 2 L-citrulline + 2 nitric oxide + 3 NADP+ + 4 H2O (overall reaction); Mus musculus, Mus musculus C57BL/6, Homo sapiens, Rattus norvegicus, Rattus norvegicus Sprague Dawley, Rattus norvegicus Wistar, Holothuria arguinensis, Rattus norvegicus Sprague-Dawley [Yan 2020, Chennoufi 2019, Yan 2021, Freire 2020, Marquet 2020, Guerby 2021, Seckler 2020]
- 2 L-arginine + 3 NADPH + 3 H+ + 4 O2 -> 2 L-citrulline + 2 nitric oxide + 3 NADP+ + 4 H2O (the enzyme plays an important role in host defense system by catalyzing the production of nitric oxide); Portunus trituberculatus [Li 2016]
- 2 L-arginine + 3 NADPH + 4 O2 + 3 H+ -> 2 L-citrulline + 2 NO + 3 NADP+ + 4 H2O; Rattus norvegicus, Rattus norvegicus Wistar, Homo sapiens, Mus musculus, Bos taurus, Mus musculus C57BL/6, Leishmania amazonensis, Bacillus anthracis, Cricetulus griseus [Knowles 1990a, McMillan 2000, Wever 1997, Lacza 2001, Genestra 2006, Midha 2005, Marchal 2005, Xia 2006, Jackson 2005, Zemojtel 2006, Chen 2007, Ghosh 2006, Saini 2006, Ishii 2006, Wei 2005]
- 2 L-arginine + 3 NADPH + 4 O2 + 3 H+ -> 2 L-citrulline + 2 NO + 3 NADP+ + 4 H2O (a cytokine-inducible, calcium independent and a constitutive, calcium dependent form); Homo sapiens [Klatt 1992a]
- 2 L-arginine + 3 NADPH + 4 O2 + 3 H+ -> 2 L-citrulline + 2 NO + 3 NADP+ + 4 H2O (acts as signal molecule for neurotransmission, vasorelaxation, and cytotoxity); Mus musculus, Rattus norvegicus [Stuehr 1992, Xie 1992]
- 2 L-arginine + 3 NADPH + 4 O2 + 3 H+ -> 2 L-citrulline + 2 NO + 3 NADP+ + 4 H2O (enzyme of mammalian immune, cardiovascular and neural systems, synthesizing the free radical nitric oxide or a NO-releasing product); Mus musculus [Stuehr 1991a]
- 2 L-arginine + 3 NADPH + 4 O2 + 3 H+ -> 2 L-citrulline + 2 NO + 3 NADP+ + 4 H2O (mitochondrial nitric oxide production is involved in modulation of several organelle functions, such as transmembrane potential and matrix pH, inhibition of respiration by competitive inhibition with oxygen in cytochrome c oxidase, inhibition of ATP synthesis, permeability transition pore (PTP) opening, apoptosis and cell death, overview); Rattus norvegicus [Calderon-Cortes 2006]
- 2 L-arginine + 3 NADPH + 4 O2 + 3 H+ -> 2 L-citrulline + 2 NO + 3 NADP+ + 4 H2O (physiological functions and pathophysiology of the isoforms); Mus musculus, Homo sapiens, Rattus norvegicus, Sus scrofa, Bos taurus [Foerstermann 1994]
- 2 L-arginine + 3 NADPH + 4 O2 + 3 H+ -> 2 L-citrulline + 2 NO + 3 NADP+ + 4 H2O (soluble cytochrome P-450 enzyme in eukaryotes); Mus musculus, Rattus norvegicus [White 1992]
- L-arginine + 3 NADPH + 3 H+ + 4 O2 -> 2 L-citrulline + 2 nitric oxide + 3 NADP+ + 4 H2O (nitric-oxide synthase (NOS) is required in mammals to generate nitric-oxide for regulating blood pressure, synaptic response, and immune defense); Rattus norvegicus [Yokom 2014]
- L-arginine + 3 NADPH + 3 H+ + 4 O2 -> 2 L-citrulline + 2 nitric oxide + 3 NADP+ + 4 H2O (overall reaction); Rattus norvegicus, Rattus norvegicus Wistar, Rattus norvegicus Sprague-Dawley [Hristov 2019, Di Natale 2022]
- L-arginine + 3 NADPH + 3 H+ + 4 O2 -> 2 L-citrulline + 2 nitric oxide + 3 NADP+ + 4 H2O (synthesis of the signaling molecule nitric oxide); Rattus norvegicus [Dai 2017]

Substrates and products:
- D-arginine is no substrate; Rattus norvegicus, Rattus norvegicus Wistar, Mus musculus [Knowles 1990a, Baek 1993]
- NOS has also nitrite reductase activity, the release of free nitric oxide from anoxic nitrite solutions at 0.015 mM is specific to the eNOS isoform and does not occur with the nNOS or iNOS isoforms; Homo sapiens [Mikula 2009]
- Ngamma-hydroxylation is the first step of the reaction, Ngamma-hydroxy-L-arginine being an intermediate in the L-arginine to NO pathway; Mus musculus [Pufahl 1992]
- a oxygenase domain of dNOS complex with ferrous heme-NO is relatively unreactive toward O2; Drosophila melanogaster [Ray 2007a]
- both oxyFMN and oxygenase domain activity are measured by following H2O2-supported oxidation of Nomega-hydroxy-L-Arg, L-NOHA, overview; Mus musculus, Rattus norvegicus, Homo sapiens [Ghosh 2006]
- dimeric enzyme and subunits are equivalent in catalyzing electron transfer from NADPH to cytochrome c, dichlorophenolindiphenol, and ferricyanide; Mus musculus [Baek 1993]
- each monomer contains an oxygenase domain in the N-terminal section and a reductase domain in the C-terminal section. The oxygenase domain has binding sites for FAD, FMN and NADPH and is linked through a calmodulin recognition site to the reductase domain which has binding sites for heme, tetrahydrobiopterin (BH4), and L-arginine. In functional NOS, electrons are released by NADPH in the reductase domain and are transferred through FAD and FMN to the heme group of the opposite dimer. At this point, in the presence of L-arginine and the cofactor BH4, the electrons enable the reduction of O2 and the formation of NO and L-citrulline. The formation of NO requires electron flow, starting at the flavin level in the reductase domain, and ending at the heme level, on the oxygenase domain of the enzyme. The oxidized heme is able to bind O2 and L-arginine to synthesize NO and L-citrulline; Homo sapiens [Guerby 2021]
- endothelial NOS has a 6fold lower NO synthesis activity and 6-16fold lower cytochrome c reductase activity than neuronal NOS due to a significantly different electron transfer capacities, substrate specificity and mechanism, oveview; Bos taurus [Ilagan 2008]
- enzyme can also Ca2+/calmodulin-dependently produce superoxide in absence of tetrahydropterin and in depletion of L-arginine, which is inhibited by tetrahydropterin, cyanide and imidazole; Homo sapiens [Xia 1998]
- enzyme shows also superoxide formation activity, uneffected by L-arginine, inhibited by tetrahydrobiopterin and diphenyleneiodonium; Bos taurus [Wever 1997]
- interaction between peroxynitrite and the oxygenase domain of inducible NOS; Mus musculus [Marechal 2007]
- mechanisms of oxygen activation by NOSs, overview; Staphylococcus aureus, Bacillus subtilis [Chartier 2007b]
- nitric-oxide synthases are catalytically self-sufficient flavo-heme enzymes that generate NO from L-arginine and display an utilization of their tetrahydrobiopterin cofactor, overview; Rattus norvegicus [Wei 2008]
- the bacterial NOS enzymes have no attached flavoprotein domain to reduce their heme and so must rely on unknown bacterial proteins for electrons; Bacillus subtilis [Wang 2007b]
- the enzyme exhibits NADPH-diaphorase activity, uncoupled from nitric oxide synthase activity; Rattus norvegicus, Rattus norvegicus Sprague-Dawley [Schmidt 1992]
- the enzyme interacts with Vac14, the activator of the PtdIns(3)P 5-kinase PIKfyve, the beta-finger independent interaction is based on an internal motif, sequence -G-D-H-L-D-, for PDZ recognition, PDZ domains are protein interaction modules found in single or multiple copies in a variety of proteins involved in multiprotein signaling complexes, interaction study with wild-type and mutant Vac14 proteins, binding is not abolished by deletion of the last five amino acids, but is abolished with deletions of the last 53 or last 10 residues of Vac14, overview; Homo sapiens [Lemaire 2006]
- the reduced recombinant trunaction mutant nNOSr performs autooxidation in presence of NADPH, interactions, overview; Rattus norvegicus [Tiso 2007]
- the reductase domain has a broad substrate specificity, catalyzes a moderate Ca2+/calmodulin independent hydroxylation when the enzyme is reconstituted with purified P-450; Sus scrofa [Klatt 1992b]
- the similar spatial distribution of NADPH diaphorase and nitric oxide synthase (NOS) in aldehyde-treated tissues has lead to the postulation that the catalytic activity of NOS promotes NADPH-dependent reduction of nitro-blue tetrazolium (NBT) to insoluble readily visualized diformazan particles. Since NADPH cannot directly reduce NBT, it is argued that NBT binds to NOS at the flavin electron transport domain and is reduced by a NOS form, which is previously reduced by beta-NADPH. However, paraformaldehyde fixation of rat brain abolishes NOS activity in particulate and cytosolic fractions and although fixation abolishes NADPH diaphorase in the particulate fraction, 50-60% of NADPH diaphorase activity remains in the cytosolic fraction. This suggests that cytosolic NADPH diaphorase in aldehyde-treated tissues results from a factor other than NOS. NOS contains heme iron, flavin adenine dinucleotide and flavin mononucleotide. NADPH-dependent reduction of NBT in aldehyde-treated tissues is not directly due to NOS because metal chelators that inhibit activity of metalloenzymes and deflavinating agents do not eliminate NADPH diaphorase. While the NOS active site is not required to promote the NADPH-dependent reduction of NBT, some other reactive site of the protein could still be involved. SNOs exist in cytoplasmic vesicles of endothelial cells of rat small mesenteric arteries, SNOs promote the NADPH-dependent reduction of NBT, both alpha-NADPH and beta-NADPH promote the reduction of NBT to diformazan and since alpha-NADPH will not donate electrons to NOS, it is unlikely that diformazan is the result of an increase in the catalytic activity of NOS, prior depletion of SNOs in tissues markedly reduces subsequent NADPH diaphorase staining. NADPH diaphorase activity in aldehyde-treated tissues is due to preformed pools of SNOs that facilitate NADPH-dependent reduction of NBT to diformazan; Rattus norvegicus, Rattus norvegicus Sprague-Dawley [Seckler 2020]
- 1,4-bis-[[2-(dimethylamino-N-oxide)ethyl]amino]-5,8-dihydroxyanthracene-9,10-dione + NADPH => 1-[[2-(dimethylamino-N-oxide)ethyl]amino]-4-[[2-(dimethylamino)ethyl]amino]-5,8-dihydroxyanthracene-9,10-dione + ?; Homo sapiens [Nishida 2008]
- 1-[[2-(dimethylamino-N-oxide)ethyl]amino]-4-[[2-(dimethylamino)ethyl]amino]-5,8-dihydroxyanthracene-9,10-dione + NADPH => 1,4-bis[[2-(dimethylamino)ethyl]amino]-5,8-dihydroxyanthracene-9,10-dione + ?; Homo sapiens [Nishida 2008]
- 1-butyl-2-hydroxyguanidine + NADPH + O2 -> ? + NO + NADP+; Rattus norvegicus [Moreau 2004]
- 2 L-arginine + 2 NADPH + 2 H+ + 2 O2 -> 2 Nomega-hydroxy-L-arginine + 2 NADP+ + 2 H2O (first half reaction via intermediate Nomega-hydroxy-L-arginine); Staphylococcus aureus, Bacillus subtilis, Rattus norvegicus [Chartier 2007a, Chartier 2007b, Wang 2007b, Gao 2007, Wei 2008]
- 2 L-arginine + 2 NADPH + 2 H+ + 2 O2 -> 2 Nomega-hydroxy-L-arginine + 2 NADP+ + 2 H2O (first half reaction via intermediate Nomega-hydroxy-L-arginine with consecutive appearance of heme-dioxy, ferric heme-NO, and ferric heme species, overview); Drosophila melanogaster [Ray 2007a]
- 2 L-arginine + 2 NADPH + 2 H+ + 2 O2 => 2 Nomega-hydroxy-L-arginine + 2 NADP+ + 2 H2O (first half reaction); Homo sapiens [de Visser 2008]
- 2 L-arginine + 3 NADPH + 3 H+ + 4 O2 -> 2 citrulline + 2 nitric oxide + 3 NADP+ + 4 H2O; Homo sapiens, Bos taurus, Rattus norvegicus, Mus musculus, Ovis aries [Karmohapatra 2007, Widdison 2007, Kim 2008, Mikula 2009, Tran 2008, Lee 2008, Sullivan 2008, Schmidt 2008, Sabat 2009, Li 2008, Tran 2009, Igarashi 2009, Cantoni 2008, Aquilano 2008, Serfozo 2008, Rosa 2008, Jin 2009, Dooley 2008, Elyaderani 2012]
- 2 L-arginine + 3 NADPH + 3 H+ + 4 O2 -> 2 citrulline + 2 nitric oxide + 3 NADP+ + 4 H2O (NOS catalyzes the formation of NO via a consecutive two-step reaction. In the first step, L-arginine is converted to N-hydroxy-L-arginine, in the second step, N-hydroxy-L-arginine is further converted to citrulline and nitric oxide, two different mechanisms, overview. During catalysis, mediated by calcium/calmodulin, electrons flow from NADPH through FAD and FMN in the reductase domain of one subunit of the homodimer to the oxygenase domain of the other subunit, substrate-ligand interaction in the Fe2+-O2 complex, overview); Mus musculus [Li 2007]
- 2 L-arginine + 3 NADPH + 3 H+ + 4 O2 -> 2 citrulline + 2 nitric oxide + 3 NADP+ + 4 H2O (complete reaction, during Arg hydroxylation, H4B acts as a one-electron donor and is then presumed to redox cycle, i.e. be reduced back to H4B, within NOS before further catalysis can proceed. Calmodulin-dependent reduction of a tetrahydrobiopterin radical, mechanism involving the NOS flavoprotein domain, reaction scheme, overview); Rattus norvegicus [Wei 2008]
- 2 L-arginine + 3 NADPH + 3 H+ + 4 O2 -> 2 citrulline + 2 nitric oxide + 3 NADP+ + 4 H2O (complete reaction, oxygen stoichiometry, effects of substrate/cofactor binding on the endothelial NOS isoform, eNOS, overview); Rattus norvegicus [Gao 2007]
- 2 L-arginine + 3 NADPH + 3 H+ + 4 O2 -> 2 citrulline + 2 nitric oxide + 3 NADP+ + 4 H2O (conserved residue Arg1329 of nNOS enables bound NADPH to stabilize the FMN-shielded conformation, overview); Drosophila melanogaster [Ray 2007b]
- 2 L-arginine + 3 NADPH + 3 H+ + 4 O2 -> 2 citrulline + 2 nitric oxide + 3 NADP+ + 4 H2O (conversion of L-arginine to citrulline and nitric oxide takes place in two steps with N(G)-hydroxy-L-arginine as an intermediate product); Rattus norvegicus [Ghafourifar 2008]
- 2 L-arginine + 3 NADPH + 3 H+ + 4 O2 -> 2 citrulline + 2 nitric oxide + 3 NADP+ + 4 H2O (overall reaction); Bacillus subtilis [Wang 2007b]
- 2 L-arginine + 3 NADPH + 3 H+ + 4 O2 -> 2 citrulline + 2 nitric oxide + 3 NADP+ + 4 H2O (overall reaction, the interactions between heme-bound NO and the substrates are finely tuned by the geometry of the Fe-ligand structure, overview); Staphylococcus aureus, Bacillus subtilis [Chartier 2007a]
- 2 L-arginine + 3 NADPH + 3 H+ + 4 O2 -> 2 citrulline + 2 nitric oxide + 3 NADP+ + 4 H2O (overall reaction, two-step oxidation of L-arginine using an O2-dependent mechanism, detailed overview); Staphylococcus aureus, Bacillus subtilis [Chartier 2007b]
- 2 L-arginine + 3 NADPH + 3 H+ + 4 O2 -> 2 citrulline + 2 nitric oxide + 3 NADP+ + 4 H2O (substrate and product binding analysis); Mus musculus [Marechal 2007]
- 2 L-arginine + 3 NADPH + 3 H+ + 4 O2 -> 2 citrulline + 2 nitric oxide + 3 NADP+ + 4 H2O (the electron transfer between cofactors FMN and FAD is reversible); Bos taurus [Ilagan 2008]
- 2 L-arginine + 3 NADPH + 3 H+ + 4 O2 -> 2 L-citrulline + 2 nitric oxide + 3 NADP+ + 4 H2O; Helix pomatia, Portunus trituberculatus, Bos taurus [Nacsa 2015, Li 2016, Chen 2017]

Enzyme: EC 1.14.13.39: nitric-oxide synthase (NADPH).

References:
[Knowles 1990a] Knowles, R.G.; Merrett, M.; Salter, M.; Moncada, S. Differential induction of brain, lung and liver nitric oxide synthase by endotoxin in the rat (1990), Biochem. J., 270, 833-836.
[Stuehr 1992] Stuehr, D.J.; Ikeda-Saito, M. Spectral characterization of brain and macrophage nitric oxide synthases. Cytochrome P-450-like hemeproteins that contain a flavin semiquinone radical (1992), J. Biol. Chem., 267, 20547-20550.
[Pufahl 1992] Pufahl, R.A.; Nanjappan, P.G.; Woodard, R.W.; Marletta, M.A. Mechanistic probes of N-hydroxylation of L-arginine by the inducible nitric oxide synthase from murine macrophages (1992), Biochemistry, 31, 6822-6828.
[Klatt 1992a] Klatt, P.; Heinzel, B.; Mayer, B.; Ambach, E.; Werner-Felmayer, G.; Wachter, H.; Werner, E.R. Stimulation of human nitric oxide synthase by tetrahydrobiopterin and selective binding of the cofactor (1992), FEBS Lett., 305, 160-162.
[Schmidt 1992] Schmidt, H.H.H.W.; Smith, R.M.; Nakane, M.; Murad, F. Ca2+/calmodulin-dependent NO synthase type I: a biopteroflavoprotein with Ca2+/calmodulin-independent diaphorase and reductase activities (1992), Biochemistry, 31, 3243-3249.
[White 1992] White, K.A.; Marletta, M.A. Nitric oxide synthase is a cytochrome P-450 type hemoprotein (1992), Biochemistry, 31, 6627-6631.
[Klatt 1992b] Klatt, P.; Heinzel, B.; John, M.; Kastner, M.; Böhme, E.; Mayer, B. Ca2+/calmodulin-dependent cytochrome c reductase activity of brain nitric oxide synthase (1992), J. Biol. Chem., 267, 11374-11378.
[Xie 1992] Xie, Q.W.; Hearn, J.C.; Calaycay, J.; Mumford, R.A.; Swiderek, K.M.; Lee, T.D.; Ding, A.; Troso, T.; Nathan, C. Cloning and characterization of inducible nitric oxide synthase from mouse macrophages (1992), Science, 256, 225-228.
[Stuehr 1991a] Stuehr, D.J.; Cho, H.J.; Kwon, N.S.; Weise, M.F.; Nathan, C.F. Purification and characterization of the cytokine-induced macrophage nitric oxide synthase: an FAD- and FMN-containing flavoprotein (1991), Proc. Natl. Acad. Sci. USA, 88, 7773-7777.
[Xia 1998] Xia, Y.; Tsai, A.L.; Berka, V.; Zweier, J.L. Superoxide generation from endothelial nitric-oxide synthase. A Ca2+/calmodulin-dependent and tetrahydrobiopterin regulatory process (1998), J. Biol. Chem., 273, 25804-25808.
[McMillan 2000] McMillan, K.; Adler, M.; Auld, D.S.; Baldwin, J.J.; Blasko, E.; Browne, L.J.; Chelsky, D.; Davey, D.; Dolle, R.E.; Eagen, K.A.; Erickson, S.; Feldman, R.I.; Glaser, C.B.; Mallari, C.; Morrissey, M.M.; Ohlmeyer, M.H.J.; Pan, G.; Parkinson, J.F.; Phillips, G.B.; Polokoff, M.A.; Sigal, N.H.; Vergona, R.; Whitlow, M.; Young, T.A.; Devlin, J.J Allosteric inhibitors of inducible nitric oxide synthase dimerization discovered via combinatorial chemistry (2000), Proc. Natl. Acad. Sci. USA, 97, 1506-1511.
[Baek 1993] Baek, K.J.; Thiel, B.A.; Lucas, S.; Stuehr, D.J. Macrophage nitric oxide synthase subunits. Purification, characterization, and role of prosthetic groups and substrate in regulating their association into a dimeric enzyme (1993), J. Biol. Chem., 268, 21120-21129.
[Foerstermann 1994] Foerstermann, U.; Closs, E.I.; Pollock, J.S.; Nakane, M.; Schwarz, P.; Gath, I.; Kleinert, H. Nitric oxide synthase isoenzymes. Characterization, purification, molecular cloning, and functions (1994), Hypertension, 23, 1121-1131.
[Wever 1997] Wever, R.M.F.; Van Dam, T.; Van Rijn, H.J.M.; De Groot, F.; Rabelink, T.J. Tetrahydrobiopterin regulates superoxide and nitric oxide generation by recombinant endothelial nitric oxide synthase (1997), Biochem. Biophys. Res. Commun., 237, 340-344.
[Lacza 2001] Lacza, Z.; Puskar, M.; Figueroa, J.P.; Zhang, J.; Rajapakse, N.; Busija, D.W. Mitochondrial nitric oxide synthase is constitutively active and is functionally upregulated in hypoxia (2001), Free Radic. Biol. Med., 31, 1609-1615.
[Moreau 2004] Moreau, M.; Takahashi, H.; Sari, M.A.; Boucher, J.L.; Sagami, I.; Shimizu, T.; Mansuy, D. Importance of valine 567 in substrate recognition and oxidation by neuronal nitric oxide synthase (2004), J. Inorg. Biochem., 98, 1200-1209.
[Calderon-Cortes 2006] Calderon-Cortes, E.; Clemente-Guerrero, M.; Sierra-Campos, E.; Cortes-Rojo, C.; Gaona-Zamudio, F.J.; Villalobos-Molina, R.; Saavedra-Molina, A. Functional characterization of brain mitochondrial nitric oxide synthase during hypertension and aging (2006), Amino Acids, 30, 73-80.
[Genestra 2006] Genestra, M.; Guedes-Silva, D.; Souza, W.J.; Cysne-Finkelstein, L.; Soares-Bezerra, R.J.; Monteiro, F.P.; Leon, L.L. Nitric oxide synthase (NOS) characterization in Leishmania amazonensis axenic amastigotes (2006), Arch. Med. Res., 37, 328-333.
[Midha 2005] Midha, S.; Mishra, R.; Aziz, M.A.; Sharma, M.; Mishra, A.; Khandelwal, P.; Bhatnagar, R. Cloning, expression, and characterization of recombinant nitric oxide synthase-like protein from Bacillus anthracis (2005), Biochem. Biophys. Res. Commun., 336, 346-356.
[Marchal 2005] Marchal, S.; Gorren, A.C.; Andersson, K.K.; Lange, R. Hunting oxygen complexes of nitric oxide synthase at low temperature and high pressure (2005), Biochem. Biophys. Res. Commun., 338, 529-535.
[Xia 2006] Xia, Y.; Berlowitz, C.O.; Zweier, J.L. PIN inhibits nitric oxide and superoxide production from purified neuronal nitric oxide synthase (2006), Biochim. Biophys. Acta, 1760, 1445-1449.
[Jackson 2005] Jackson, S.A.; Sahni, S.; Lee, L.; Luo, Y.; Nieduzak, T.R.; Liang, G.; Chiang, Y.; Collar, N.; Fink, D.; He, W.; Laoui, A.; Merrill, J.; Boffey, R.; Crackett, P.; Rees, B.; Wong, M.; Guilloteau, J.P.; Mathieu, M.; Rebello, S.S. Design, synthesis and characterization of a novel class of coumarin-based inhibitors of inducible nitric oxide synthase (2005), Bioorg. Med. Chem., 13, 2723-2739.
[Zemojtel 2006] Zemojtel, T.; Kolanczyk, M.; Kossler, N.; Stricker, S.; Lurz, R.; Mikula, I.; Duchniewicz, M.; Schuelke, M.; Ghafourifar, P.; Martasek, P.; Vingron, M.; Mundlos, S. Mammalian mitochondrial nitric oxide synthase: characterization of a novel candidate (2006), FEBS Lett., 580(2), 455-462.
[Lemaire 2006] Lemaire, J.F.; McPherson, P.S. Binding of Vac14 to neuronal nitric oxide synthase: characterisation of a new internal PDZ-recognition motif (2006), FEBS Lett., 580, 6948-6954.
[Chen 2007] Chen, K.; Popel, A.S. Vascular and perivascular nitric oxide release and transport: Biochemical pathways of neuronal nitric oxide synthase (NOS1) and endothelial nitric oxide synthase (NOS3) (2007), Free Radic. Biol. Med., 42, 811-822.
[Ghosh 2006] Ghosh, D.K.; Holliday, M.A.; Thomas, C.; Weinberg, J.B.; Smith, S.M.; Salerno, J.C. Nitric-oxide synthase output state. Design and properties of nitric-oxide synthase oxygenase/FMN domain constructs (2006), J. Biol. Chem., 281, 14173-14183.
[Saini 2006] Saini, R.; Patel, S.; Saluja, R.; Sahasrabuddhe, A.A.; Singh, M.P.; Habib, S.; Bajpai, V.K.; Dikshit, M. Nitric oxide synthase localization in the rat neutrophils: immunocytochemical, molecular, and biochemical studies (2006), J. Leukoc. Biol., 79, 519-528.
[Ishii 2006] Ishii, H.; Shibuya, K.; Ohta, Y.; Mukai, H.; Uchino, S.; Takata, N.; Rose, J.A.; Kawato, S. Enhancement of nitric oxide production by association of nitric oxide synthase with N-methyl-D-aspartate receptors via postsynaptic density 95 in genetically engineered Chinese hamster ovary cells: real-time fluorescence imaging using nitric oxide sensiti (2006), J. Neurochem., 96, 1531-1539.
[Wei 2005] Wei, C.L.; Hon, W.M.; Lee, K.H.; Khoo, H.E. Temporal expression of hepatic inducible nitric oxide synthase in liver cirrhosis (2005), World J. Gastroenterol., 11, 362-367.
[Karmohapatra 2007] Karmohapatra, S.K.; Chakraborty, K.; Kahn, N.N.; Sinha, A.K. The role of nitric oxide in aspirin induced thrombolysis in vitro and the purification of aspirin activated nitric oxide synthase from human blood platelets (2007), Am. J. Hematol., 82, 986-995.
[Chartier 2007a] Chartier, F.J.; Couture, M. Interactions between substrates and the haem-bound nitric oxide of ferric and ferrous bacterial nitric oxide synthases (2007), Biochem. J., 401, 235-245.
[Ray 2007a] Ray, S.S.; Tejero, J.; Wang, Z.Q.; Dutta, T.; Bhattacharjee, A.; Regulski, M.; Tully, T.; Ghosh, S.; Stuehr, D.J. Oxygenase domain of Drosophila melanogaster nitric oxide synthase: unique kinetic parameters enable a more efficient NO release (2007), Biochemistry, 46, 11857-11864.
[Ray 2007b] Ray, S.S.; Sengupta, R.; Tiso, M.; Haque, M.M.; Sahoo, R.; Konas, D.W.; Aulak, K.; Regulski, M.; Tully, T.; Stuehr, D.J.; Ghosh, S. Reductase domain of Drosophila melanogaster nitric-oxide synthase: redox transformations, regulation, and similarity to mammalian homologues (2007), Biochemistry, 46, 11865-11873.
[Tiso 2007] Tiso, M.; Tejero, J.; Panda, K.; Aulak, K.S.; Stuehr, D.J. Versatile regulation of neuronal nitric oxide synthase by specific regions of its C-terminal tail (2007), Biochemistry, 46, 14418-14428.
[Li 2007] Li, D.; Kabir, M.; Stuehr, D.J.; Rousseau, D.L.; Yeh, S.R. Substrate- and isoform-specific dioxygen complexes of nitric oxide synthase (2007), J. Am. Chem. Soc., 129, 6943-6951.
[Marechal 2007] Marechal, A.; Mattioli, T.A.; Stuehr, D.J.; Santolini, J. Activation of peroxynitrite by inducible nitric-oxide synthase: a direct source of nitrative stress (2007), J. Biol. Chem., 282, 14101-14112.
[Chartier 2007b] Chartier, F.J.; Couture, M. Substrate-specific interactions with the heme-bound oxygen molecule of nitric-oxide synthase (2007), J. Biol. Chem., 282, 20877-20886.
[Wang 2007b] Wang, Z.; Lawson, R.J.; Buddha, M.R.; Wei, C.; Crane, B.R.; Munro, A.W.; Stuehr, D.J. Bacterial flavodoxins support nitric oxide production by Bacillus subtilis nitric-oxide synthase (2007), J. Biol. Chem., 282, 2196-2202.
[Gao 2007] Gao, Y.T.; Roman, L.J.; Martasek, P.; Panda, S.P.; Ishimura, Y.; Masters, B.S. Oxygen metabolism by endothelial nitric-oxide synthase (2007), J. Biol. Chem., 282, 28557-28565.
[Wei 2008] Wei, C.C.; Wang, Z.Q.; Tejero, J.; Yang, Y.P.; Hemann, C.; Hille, R.; Stuehr, D.J. Catalytic reduction of a tetrahydrobiopterin radical within nitric-oxide synthase (2008), J. Biol. Chem., 283, 11734-11742.
[Ilagan 2008] Ilagan, R.P.; Tiso, M.; Konas, D.W.; Hemann, C.; Durra, D.; Hille, R.; Stuehr, D.J. Differences in a conformational equilibrium distinguish catalysis by the endothelial and neuronal nitric-oxide synthase flavoproteins (2008), J. Biol. Chem., 283, 19603-19615.
[Widdison 2007] Widdison, S.; Ashley, G.R.; Howard, C.J.; Coffey, T.J. Characterisation of bovine inducible nitric oxide synthase (2007), Vet. Immunol. Immunopathol., 117, 302-309.
[Kim 2008] Kim, J.; Park, H.; Myung-Hyun, J.; Han, S.H.; Chung, H.; Lee, J.S.; Park, J.S.; Yoon, M.Y. The effects of anthrax lethal factor on the macrophage proteome: potential activity on nitric oxide synthases (2008), Arch. Biochem. Biophys., 472, 58-64.
[Mikula 2009] Mikula, I.; Durocher, S.; Martasek, P.; Mutus, B.; Slama-Schwok, A. Isoform-specific differences in the nitrite reductase activity of nitric oxide synthases under hypoxia (2009), Biochem. J., 418, 673-682.
[Tran 2008] Tran, Q.K.; Leonard, J.; Black, D.J.; Persechini, A. Phosphorylation within an autoinhibitory domain in endothelial nitric oxide synthase reduces the Ca2+ concentrations required for calmodulin to bind and activate the enzyme (2008), Biochemistry, 47, 7557-7566.
[Lee 2008] Lee, Y.Z.; Yang, C.W.; Kang, I.J.; Wu, S.H.; Chao, Y.S.; Chern, J.H.; Lee, S.J. Analogues of 2-phenyl-ethenesulfonic acid phenyl ester have dual functions of inhibiting expression of inducible nitric oxide synthase and activating peroxisome proliferator-activated receptor gamma (2008), Bioorg. Med. Chem. Lett., 18, 5676-5679.
[Sullivan 2008] Sullivan, J.; Smart, E.; Pollock, D.; Pollock, J. Influence of salt on subcellular localization of nitric oxide synthase activity and expression in the renal inner medulla (2008), Clin. Exp. Pharmacol. Physiol., 35, 120-125.
[Schmidt 2008] Schmidt, A.; Bilgasem, S.; Lorkowski, S.; Vischer, P.; Voelker, W.; Breithardt, G.; Siegel, G.; Buddecke, E. Exogenous nitric oxide regulates activity and synthesis of vascular endothelial nitric oxide synthase (2008), Eur. J. Clin. Invest., 38, 476-485.
[de Visser 2008] de Visser, S.P.; Tan, L.S. Is the bound substrate in nitric oxide synthase protonated or neutral and what is the active oxidant that performs substrate hydroxylation? (2008), J. Am. Chem. Soc., 130, 12961-12974.
[Sabat 2009] Sabat, J.; Stuehr, D.J.; Yeh, S.R.; Rousseau, D.L. Characterization of the proximal ligand in the P420 form of inducible nitric oxide synthase (2009), J. Am. Chem. Soc., 131, 12186-12192.
[Li 2008] Li, H.; Das, A.; Sibhatu, H.; Jamal, J.; Sligar, S.G.; Poulos, T.L. Exploring the electron transfer properties of neuronal nitric-oxide synthase by reversal of the FMN redox potential (2008), J. Biol. Chem., 283, 34762-34772.
[Tran 2009] Tran, Q.K.; Leonard, J.; Black, D.J.; Nadeau, O.W.; Boulatnikov, I.G.; Persechini, A. Effects of combined phosphorylation at Ser-617 and Ser-1179 in endothelial nitric-oxide synthase on EC50(Ca2+) values for calmodulin binding and enzyme activation (2009), J. Biol. Chem., 284, 11892-11899.
[Nishida 2008] Nishida, C.R.; Ortiz de Montellano, P.R. Reductive heme-dependent activation of the n-oxide prodrug AQ4N by nitric oxide synthase (2008), J. Med. Chem., 51, 5118-5120.
[Igarashi 2009] Igarashi, J.; Li, H.; Jamal, J.; Ji, H.; Fang, J.; Lawton, G.R.; Silverman, R.B.; Poulos, T.L. Crystal structures of constitutive nitric oxide synthases in complex with de novo designed inhibitors (2009), J. Med. Chem., 52, 2060-2066.
[Cantoni 2008] Cantoni, O.; Palomba, L.; Persichini, T.; Mariotto, S.; Suzuki, H.; Colasanti, M. Pivotal role of arachidonic acid in the regulation of neuronal nitric oxide synthase activity and inducible nitric oxide synthase expression in activated astrocytes (2008), Methods Enzymol., 440, 243-252.
[Ghafourifar 2008] Ghafourifar, P.; Parihar, M.S.; Nazarewicz, R.; Zenebe, W.J.; Parihar, A. Detection assays for determination of mitochondrial nitric oxide synthase activity; advantages and limitations (2008), Methods Enzymol., 440, 317-334.
[Aquilano 2008] Aquilano, K.; Baldelli, S.; Rotilio, G.; Ciriolo, M.R. Role of nitric oxide synthases in Parkinsons disease: a review on the antioxidant and anti-inflammatory activity of polyphenols (2008), Neurochem. Res., 33, 2416-2426.
[Serfozo 2008] Serfozo, Z.; Kiss, P.; Kukor, Z.; Lontay, B.; Palatka, K.; Varga, V.; Erdodi, F.; Elekes, K. Thyroid hormones affect the level and activity of nitric oxide synthase in rat cerebral cortex during postnatal development (2008), Neurochem. Res., 33, 569-578.
[Rosa 2008] Rosa, S.C.; Judas, F.; Lopes, M.C.; Mendes, A.F. Nitric oxide synthase isoforms and NF-kappaB activity in normal and osteoarthritic human chondrocytes: regulation by inducible nitric oxide (2008), Nitric Oxide, 19, 276-283.
[Jin 2009] Jin, B.Y.; Sartoretto, J.L.; Gladyshev, V.N.; Michel, T. Endothelial nitric oxide synthase negatively regulates hydrogen peroxide-stimulated AMP-activated protein kinase in endothelial cells (2009), Proc. Natl. Acad. Sci. USA, 106, 17343-17348.
[Dooley 2008] Dooley, A.; Low, S.Y.; Holmes, A.; Kidane, A.G.; Abraham, D.J.; Black, C.M.; Bruckdorfer, K.R. Nitric oxide synthase expression and activity in the tight-skin mouse model of fibrosis (2008), Rheumatology, 47, 272-280.
[Elyaderani 2012] Elyaderani, M.; Askar, A.; Rostami, M.; Aberomand, M.; Kheirollah, A. In vitro kinetic study of purified nitric oxide synthase from sheep kidney (2012), Biochem. Cell. Arch., 12, 169-174.
[Nacsa 2015] Nacsa, K.; Elekes, K.; Serfozo, Z. Ultrastructural localization of NADPH diaphorase and nitric oxide synthase in the neuropils of the snail CNS (2015), Micron, 75, 58-66 .
[Li 2016] Li, M.; Wang, J.; Song, S.; Li, C. Molecular characterization of a novel nitric oxide synthase gene from Portunus trituberculatus and the roles of NO/O2(-)- generating and antioxidant systems in host immune responses to Hematodinium (2016), Fish Shellfish Immunol., 52, 263-277 .
[Yokom 2014] Yokom, A.L.; Morishima, Y.; Lau, M.; Su, M.; Glukhova, A.; Osawa, Y.; Southworth, D.R. Architecture of the nitric-oxide synthase holoenzyme reveals large conformational changes and a calmodulin-driven release of the FMN domain (2014), J. Biol. Chem., 289, 16855-16865 .
[Dai 2017] Dai, Y.; Haque, M.M.; Stuehr, D.J. Restricting the conformational freedom of the neuronal nitric-oxide synthase flavoprotein domain reveals impact on electron transfer and catalysis (2017), J. Biol. Chem., 292, 6753-6764 .
[Chen 2017] Chen, Y.; Jiang, B.; Zhuang, Y.; Peng, H.; Chen, W. Differential effects of heat shock protein 90 and serine 1179 phosphorylation on endothelial nitric oxide synthase activity and on its cofactors (2017), PLoS ONE, 12, e0179978 .
[Yan 2020] Yan, J.; Shang, F.F.; He, A.; Hu, S.; Luo, S.; Xia, Y. N-Glycosylation at Asn695 might suppress inducible nitric oxide synthase activity by disturbing electron transfer (2020), Acta Biochim. Biophys. Sin., 52, 1360-1372 .
[Hristov 2019] Hristov, M.; Landzhov, B.; Yakimova, K. Increased NADPH-diaphorase reactivity in the hypothalamic paraventricular nucleus and tanycytes following systemic administration of leptin in rats (2019), Acta Histochem., 121, 690-694 .
[Chennoufi 2019] Chennoufi, R.; Cabrie, A.; Nguyen, N.H.; Bogliotti, N.; Simon, F.; Cinquin, B.; Tauc, P.; Boucher, J.L.; Slama-Schwok, A.; Xie, J.; Deprez, E. Light-induced formation of NO in endothelial cells by photoactivatable NADPH analogues targeting nitric-oxide synthase (2019), Biochim. Biophys. Acta, 1863, 1127-1137 .
[Di Natale 2022] Di Natale, M.R.; Hunne, B.; Liew, J.J.M.; Fothergill, L.J.; Stebbing, M.J.; Furness, J.B. Morphologies, dimensions and targets of gastric nitric oxide synthase neurons (2022), Cell Tissue Res., 388, 19-32 .
[Yan 2021] Yan, T.; Kong, Y.; Fan, W.; Kang, J.; Chen, H.; He, H.; Huang, F. Expression of nitric oxide synthases in rat odontoblasts and the role of nitric oxide in odontoblastic differentiation of rat dental papilla cells (2021), Dev. Growth Differ., 63, 354-371 .
[Freire 2020] Freire, M.A.M.; Lima, R.R.; Nascimento, P.C.; Gomes-Leal, W.; Pereira, A. Effects of methylmercury on the pattern of NADPH diaphorase expression and astrocytic activation in the rat (2020), Ecotoxicol. Environ. Saf., 201, 110799 .
[Marquet 2020] Marquet, N.; Canario, A.; Power, D. Localization and distribution of nitric oxide synthase and other neuronal markers in the podia of Holothuria arguinensis (2020), Invertebr. Biol., 139, e12298 .
[Guerby 2021] Guerby, P.; Tasta, O.; Swiader, A.; Pont, F.; Bujold, E.; Parant, O.; Vayssiere, C.; Salvayre, R.; Negre-Salvayre, A. Role of oxidative stress in the dysfunction of the placental endothelial nitric oxide synthase in preeclampsia (2021), Redox Biol., 40, 101861 .
[Seckler 2020] Seckler, J.M.; Shen, J.; Lewis, T.H.J.; Abdulameer, M.A.; Zaman, K.; Palmer, L.A.; Bates, J.N.; Jenkins, M.W.; Lewis, S.J. NADPH diaphorase detects S-nitrosylated proteins in aldehyde-treated biological tissues (2020), Sci. Rep., 10, 21088 .